Organism: Escherichia coli O81 (strain ED1a)

Sub-pathway: (S)-dihydroorotate from bicarbonate
Step 2 of 3: Aspartate carbamoyltransferase catalytic subunit, gene pyrB (ECED1_5100), UniProt B7MTC3, EC 2.1.3.2
  carbamoyl phosphate + L-aspartate = N-carbamoyl-L-aspartate + phosphate + H(+) [RHEA:20013]
  Function: Catalyzes the condensation of carbamoyl phosphate and aspartate to form carbamoyl aspartate and inorganic phosphate, the committed step in the de novo pyrimidine nucleotide biosynthesis pathway.
  Evidence for the pathway: by sequence model
Step 3 of 3: Dihydroorotase, gene pyrC (ECED1_1206), UniProt B7MTJ3, EC 3.5.2.3
  (S)-dihydroorotate + H2O = N-carbamoyl-L-aspartate + H(+) [RHEA:24296]
  Cofactors: Zn(2+)
  Evidence for the pathway: by sequence model

Sub-pathway: orotate from (S)-dihydroorotate (quinone route)
Step 1 of 1: Dihydroorotate dehydrogenase (quinone), gene pyrD (ECED1_0968), UniProt B7MS56, EC 1.3.5.2
  (S)-dihydroorotate + a quinone = orotate + a quinol [RHEA:30187]
  Cofactors: FMN
  Location: Cell membrane; Peripheral membrane protein
  Evidence for the pathway: by sequence model

Sub-pathway: UMP from orotate
Step 1 of 2: Orotate phosphoribosyltransferase, gene pyrE (ECED1_4326), UniProt B7N1U3, EC 2.4.2.10
  orotidine 5'-phosphate + diphosphate = orotate + 5-phospho-alpha-D-ribose 1-diphosphate [RHEA:10380]
  Cofactors: Mg(2+)
  Function: Catalyzes the transfer of a ribosyl phosphate group from 5-phosphoribose 1-diphosphate to orotate, leading to the formation of orotidine monophosphate (OMP).
  Evidence for the pathway: by sequence model
Step 2 of 2: Orotidine 5'-phosphate decarboxylase, gene pyrF (ECED1_1491), UniProt B7MUC3, EC 4.1.1.23
  orotidine 5'-phosphate + H(+) = UMP + CO2 [RHEA:11596]
  Evidence for the pathway: by sequence model

Pathway: UMP biosynthesis via de novo pathway (pyrimidine metabolism) in Escherichia coli O81 (strain ED1a).
